OptFlux repository model iOD907: Alanine, aspartate and glutamate metabolism
Organism: Kluyveromyces lactis NRRL Y-1140
1 reaction and 1 gene.

1. R00369 C3 (L-Alanine+Glyoxylate<=>Pyruvate+Glycine), EC 2.6.1.44
   C00041 L-Alanine + C00048 Glyoxylate ⇌ C00037 Glycine + C00022 Pyruvate  (cytoplasmic)
   Genes: AGX1_KLULA_KLLA0F08954g